Organism: Homo sapiens

Complexes listed under this subunit:
- Interleukin-36 antagonist complex: [this subunit], IL36RN [ComplexPortal; PMID 35177818, 31736959, 34365521, 21965679, 14755292, 31191535, 35679693]

Subunit: IL1RL2